Equation: 1,4,5,6-tetrahydro-6-oxonicotinate + 2 H2O = 2-formylglutarate + NH4(+)
Left side:
- 1,4,5,6-tetrahydro-6-oxonicotinate: CHEBI:57777; formula C6H6NO3, charge -1; SMILES O=C1CCC(C(=O)[O-])=CN1
- 2 x H2O [water]: CHEBI:15377; formula H2O, charge 0; SMILES O
Right side:
- 2-formylglutarate [2-formylglutarate(2−)]: CHEBI:58776; formula C6H6O5, charge -2; SMILES O=CC(CCC(=O)[O-])C(=O)[O-]
- NH4(+) [ammonium]: CHEBI:28938; formula H4N, charge 1; SMILES [NH4+]
Reaction SMILES (left to right): O=C1CCC(C(=O)[O-])=CN1.[H]O[H].[H]O[H]>>[H]C(=O)C(CCC(=O)[O-])C(=O)[O-].[H][N+]([H])([H])[H]
Status: approved, chemically balanced.

Enzymes curated in Swiss-Prot (1 proteins, 1 organisms):
- Eubacterium barkeri (Clostridium barkeri): Ena (Q0QLE9; experimental; PMID:16894175, PMID:18805424)

Literature: PMID:18805424, PMID:16894175

Enzyme classification: EC 3.5.2.18, enamidase
Gene Ontology function: GO:0043792 enamidase activity
Cross-references: MetaCyc 3.5.2.18-RXN; KEGG R07984
Rhea entry RHEA:17209.
